Pathway figure: Model/summary of RECQ1 as a mediator of replication stress response induced by gemcitabine in MDA-MB-231 cells
Paper: The DNA repair helicase RECQ1 has a checkpoint-dependent role in mediating DNA damage responses induced by gemcitabine. Swetha Parvathaneni, et al. J Biol Chem. 2019 Oct 18;294(42):15330-15345. PMC6802502, F6
Automatic matches of the figure's words to Homo sapiens gene names (unchecked): RPA1, RPA2, RPA3, ATR, ANTXR1, MMAB, SERPINA2, RECQL, CHEK1, ATRIP

Caption: Model/summary of RECQ1 as a mediator of replication stress response induced by gemcitabine in MDA-MB-231 cells. RECQ1 is involved in RPA recruitment to DNA damaged sites and facilitates activation of ATR–ChK1 pathway to resolve the DNA damage induced by gemcitabine. In the absence of RECQ1, RPA recruitment to damage sites is decreased, leading to defective checkpoint activation accompanied by DNA damage accumulation that eventually leads to cell death by apoptosis. RECQ1 loss in combination with gemcitabine and ChK1 inhibitor facilitates cell death by mitotic catastrophe.
